Organism: Bacillus subtilis 168
Source: SubtiWiki

Genes in order:
1. yxkA (BSU_38870): unknown
2. galE (BSU_38860): UDP glucose 4-epimerase

Operon: yxkA to galE operon
